Resveratrol
Felis catus, Comparative Toxicogenomics Database, MeSH D000077185

Interactions in context:
- Resveratrol inhibits the reaction [Arsenic Trioxide results in decreased activity of CAT protein] (PMID 23471352)

Effects on cell and tissue processes:
- Resveratrol inhibits the reaction [Arsenic Trioxide affects creatinine metabolic process], in Serum (PMID 23471352)
- Resveratrol inhibits the reaction [Arsenic Trioxide affects glutathione metabolic process], in Kidney (PMID 23471352)
- Resveratrol inhibits the reaction [Arsenic Trioxide affects negative regulation of catalase activity], in Kidney (PMID 23471352)
- Resveratrol inhibits the reaction [Arsenic Trioxide affects negative regulation of superoxide dismutase activity], in Kidney (PMID 23471352)
- Resveratrol inhibits the reaction [Arsenic Trioxide affects reactive oxygen species metabolic process], in Kidney (PMID 23471352)
- Resveratrol inhibits the reaction [Arsenic Trioxide affects response to oxidative stress], in Kidney (PMID 23471352)
- Resveratrol results in increased toxin metabolic process (PMID 23471352)
